CMP-N-acetyl-beta-neuraminate(in) + AMP(out) = CMP-N-acetyl-beta-neuraminate(out) + AMP(in)
Rhea reaction RHEA:74639

Left side:
- CMP-N-acetyl-beta-neuraminate [CMP-N-acetyl-β-neuraminate(2−)] (inside): CHEBI:57812; formula C20H29N4O16P, charge -2; SMILES CC(=O)N[C@H]1[C@H]([C@H](O)[C@H](O)CO)O[C@](OP(=O)([O-])OC[C@H]2O[C@@H](n3ccc(N)nc3=O)[C@H](O)[C@@H]2O)(C(=O)[O-])C[C@@H]1O
- AMP [adenosine 5'-monophosphate(2−)] (outside): CHEBI:456215; formula C10H12N5O7P, charge -2; SMILES Nc1ncnc2c1ncn2[C@@H]1O[C@H](COP(=O)([O-])[O-])[C@@H](O)[C@H]1O
Right side:
- CMP-N-acetyl-beta-neuraminate [CMP-N-acetyl-β-neuraminate(2−)] (outside): CHEBI:57812; formula C20H29N4O16P, charge -2; SMILES CC(=O)N[C@H]1[C@H]([C@H](O)[C@H](O)CO)O[C@](OP(=O)([O-])OC[C@H]2O[C@@H](n3ccc(N)nc3=O)[C@H](O)[C@@H]2O)(C(=O)[O-])C[C@@H]1O
- AMP [adenosine 5'-monophosphate(2−)] (inside): CHEBI:456215; formula C10H12N5O7P, charge -2; SMILES Nc1ncnc2c1ncn2[C@@H]1O[C@H](COP(=O)([O-])[O-])[C@@H](O)[C@H]1O
Reaction SMILES (left to right): [H][C@@]1([C@H](O)[C@H](O)CO)O[C@](OP(=O)([O-])OC[C@H]2O[C@@H](N3C=CC(N)=NC3=O)[C@H](O)[C@@H]2O)(C(=O)[O-])C[C@H](O)[C@H]1NC(C)=O.NC1=NC=NC2=C1N=CN2[C@@H]1O[C@H](COP(=O)([O-])[O-])[C@@H](O)[C@H]1O>>[H][C@@]1([C@H](O)[C@H](O)CO)O[C@](OP(=O)([O-])OC[C@H]2O[C@@H](N3C=CC(N)=NC3=O)[C@H](O)[C@@H]2O)(C(=O)[O-])C[C@H](O)[C@H]1NC(C)=O.NC1=NC=NC2=C1N=CN2[C@@H]1O[C@H](COP(=O)([O-])[O-])[C@@H](O)[C@H]1O
Status: approved, transport across a membrane, chemically balanced.

Enzymes curated in Swiss-Prot (3 proteins, 3 organisms):
- Homo sapiens (Human): SLC35A1, CMP-sialic acid transporter (P78382; experimental; PMID:12682060)
- Cricetulus griseus (Chinese hamster) (Cricetulus barabensis griseus): SLC35A1, CMP-sialic acid transporter (O08520; by similarity)
- Mus musculus (Mouse): Slc35a1, CMP-sialic acid transporter (Q61420; by similarity)

Literature: PMID:12682060
